Organism: Homo sapiens
Source: CORUM
Cell line: SB-2 non-invasive human melanoma, A375-SM human melanoma cells
Purification: coimmunoprecipitation
Reference: PMID 11278329

Subunits (3):
- ITGB5 (integrin subunit beta 5): Integrin beta-5
- PTK2 (protein tyrosine kinase 2): Focal adhesion kinase 1
- PXN (paxillin): Paxillin

Complex: PXN-ITGB5-PTK2 complex
The changes in the expression of PAR1 in a cell affect its invasive capabilities. These changes come about through the specific recruitment of the alpha(v)-beta 5 integrin, through cytoskeletal reorganization, and through distinct signaling at FACs (PMID: 11278329).
Functions: integrin binding; integrin-mediated signaling pathway; focal adhesion assembly
Drugs: Lorlatinib, a tyrosine kinase inhibitor and ROS1 inhibitor, impacts focal adhesion signaling (PMID: 37848034).
